Cofactor and Prosthetic Group Biosynthesis, Ubiquinone biosynthesis in Pseudomonas putida KT2440
Subsystem of iJN1463, a genome-scale metabolic model of Pseudomonas putida KT2440. It holds 10 reactions and 11 genes.

reaction | equation | compartment | EC | gene rule | PMID
Octaprenyl pyrophosphate synthase | Farnesyl diphosphate + 5 Isopentenyl diphosphate -> All-trans-Octaprenyl diphosphate + 5 Diphosphate | cytosol | 2.5.1.90 | ispB | -
Hydroxybenzoate octaprenyltransferase | 4-Hydroxybenzoate + All-trans-Octaprenyl diphosphate -> 3-Octaprenyl-4-hydroxybenzoate + Diphosphate | cytosol | 2.5.1.39 | ubiA | -
Octaprenyl-hydroxybenzoate decarboxylase | 3-Octaprenyl-4-hydroxybenzoate + H+ -> 2-Octaprenylphenol + CO2 | cytosol | 4.1.1.98 | ubiD or PP_0548 | -
2-Octaprenylphenol hydroxylase | 2-Octaprenylphenol + 0.5 O2 -> 2-Octaprenyl-6-hydroxyphenol | cytosol | - | ubiB | -
2-octaprenyl-6-hydroxyphenol methylase | 2-Octaprenyl-6-hydroxyphenol + S-Adenosyl-L-methionine -> 2-Octaprenyl-6-methoxyphenol + S-Adenosyl-L-homocysteine + H+ | cytosol | 2.1.1.222 | ubiG | -
2-octaprenyl-6-methoxyphenol hydroxylase | 2-Octaprenyl-6-methoxyphenol + 0.5 O2 -> 2-Octaprenyl-6-methoxy-1,4-benzoquinol | cytosol | - | ubiH | -
2-Octaprenyl-6-methoxy-benzoquinol methylase | 2-Octaprenyl-6-methoxy-1,4-benzoquinol + S-Adenosyl-L-methionine -> 2-Octaprenyl-3-methyl-6-methoxy- 1,4-benzoquinol + S-Adenosyl-L-homocysteine + H+ | cytosol | 2.1.1.201 | ubiE | -
2-Octaprenyl-3-methyl-6-methoxy-1,4-benzoquinol hydroxylase | 2-Octaprenyl-3-methyl-6-methoxy- 1,4-benzoquinol + 0.5 O2 -> 2-Octaprenyl-3-methyl-5-hydroxy-6-methoxy-1,4-benzoquinol | cytosol | - | coq or visC | -
3-Dimethylubiquinonol 3-methyltransferase | 2-Octaprenyl-3-methyl-5-hydroxy-6-methoxy-1,4-benzoquinol + S-Adenosyl-L-methionine -> S-Adenosyl-L-homocysteine + H+ + Ubiquinol-8 | cytosol | 2.1.1.64 | ubiG | -
Chorismate pyruvate lyase | Chorismate -> 4-Hydroxybenzoate + Pyruvate | cytosol | 4.1.3.40 | ubiC | -